MNXR139470: 2-hydroxy-2,3-dihydrogenistein hydro-lyase (genistein-forming)

Reaction: genistein (MNXM1476) + H(+) (MNXM1) + H2O (WATER) = (2R,3S)-2,4',5,7-tetrahydroxyisoflavanone (MNXM2322)
Mass and charge balanced.
Compounds:
- genistein (MNXM1476; chebi:74224), C15H9O5, charge -1, SMILES O=C1C(C2=CC=C(O)C=C2)=COC2=C1C(O)=CC([O-])=C2
- H(+) (MNXM1; mnx:PROTON), H, charge 1, SMILES [H+]
- H2O (WATER; mnx:WATER), H2O, charge 0, SMILES [H]O[H]
- (2R,3S)-2,4',5,7-tetrahydroxyisoflavanone (MNXM2322; metacycM:CPD-3161), C15H12O6, charge 0, SMILES O=C1C2=C(O)C=C(O)C=C2O[C@@H](O)[C@@H]1C1=CC=C(O)C=C1
EC numbers: 4.2.1.105 (2-hydroxyisoflavanone dehydratase)

The same reaction in each source database:
- KEGG R06793 (2-hydroxy-2,3-dihydrogenistein hydro-lyase (genistein-forming)): 2-Hydroxy-2,3-dihydrogenistein <=> Genistein + H2O
- MetaCyc RXN-3303: (2R,3S)-2,4',5,7-tetrahydroxyisoflavanone => genistein + H2O + H+
- Rhea 36803: 2-hydroxy-2,3-dihydrogenistein = genistein + H2O + H(+)
- SABIO-RK 10560: 2,5,7,4'-Tetrahydroxyisoflavanone = H2O + Genistein
- ModelSEED rxn04608 (2-hydroxy-2,3-dihydrogenistein hydro-lyase (genistein-forming); R06793): 2-Hydroxy-2,3-dihydrogenistein = H2O + H+ + Genistein
